MNXR161035: Phospholipase A2(C16:0,C16:0)

Reaction: hexadecanoate + Lysophosphatidyl choline(plasmodium,C16:0) = Phosphatidyl choline(plasmodium,C16:0,C16:0) + H2O
Not balanced or not checked.

The same reaction in each source database:
- BiGG PLA2_2_16_0_16_1 (Phospholipase A2(C16:0,C16:0)): H+ + Hexadecanoate (n-C16:0) + Lysophosphatidyl choline(plasmodium,C16:0) = H2O H2O + Phosphatidyl choline(plasmodium,C16:0,C16:0)
